A mathematical model (Homo sapiens)

Compartments: hearth plasma membrane GO:0005886; liver plasma membrane GO:0005886; hearth cytosol GO:0005829; liver cytosol GO:0005829; hearth extracellular region GO:0005576; liver extracellular region GO:0005576

Species
- hearth Resistant ligand-responsive EGFR mutants [plasma membrane]: symbol hearth_species_1220585; Reactome R-HSA-1220585; UniProt P00533 EGFR; UniProt Q16543 CDC37; UniProt P07900 HSP90AA1; UniProt P01133 EGF. Derived from a Reactome DefinedSet. This is a list of alternative entities, any of which can perform the given function
- liver Resistant ligand-responsive EGFR mutants [plasma membrane]: symbol liver_species_1220585; Reactome R-HSA-1220585; UniProt P00533 EGFR; UniProt Q16543 CDC37; UniProt P07900 HSP90AA1; UniProt P01133 EGF. Derived from a Reactome DefinedSet. This is a list of alternative entities, any of which can perform the given function
- hearth GRB2:GAB1 [cytosol]: symbol hearth_species_179849; Reactome R-HSA-179849; UniProt Q13480 GAB1; UniProt P62993 GRB2; Reactome R-MMU-179849; Reactome R-RNO-179849; Reactome R-CFA-179849; Reactome R-BTA-179849; Reactome R-SSC-179849. Derived from a Reactome Complex. Here is Reactomes nested structure for this complex: (Q13480, P62993). Reactome uses a nested structure for complexes, which cannot be fully represented in SBML Level 3 Version 1 core
- liver GRB2:GAB1 [cytosol]: symbol liver_species_179849; Reactome R-HSA-179849; UniProt Q13480 GAB1; UniProt P62993 GRB2; Reactome R-MMU-179849; Reactome R-RNO-179849; Reactome R-CFA-179849; Reactome R-BTA-179849; Reactome R-SSC-179849. Derived from a Reactome Complex. Here is Reactomes nested structure for this complex: (Q13480, P62993). Reactome uses a nested structure for complexes, which cannot be fully represented in SBML Level 3 Version 1 core
- hearth p-5Y-EGFRvIII:PLCG1 [plasma membrane]: symbol hearth_species_5637698; Reactome R-HSA-5637698; UniProt P00533 EGFR; UniProt P19174 PLCG1; UniProt Q16543 CDC37; UniProt P07900 HSP90AA1. Derived from a Reactome Complex. Here is Reactomes nested structure for this complex: (2xP00533, P19174, 4xQ16543, 4xP07900). Reactome uses a nested structure for complexes, which cannot be fully represented in SBML Level 3 Version 1 core
- liver p-5Y-EGFRvIII:PLCG1 [plasma membrane]: symbol liver_species_5637698; Reactome R-HSA-5637698; UniProt P00533 EGFR; UniProt P19174 PLCG1; UniProt Q16543 CDC37; UniProt P07900 HSP90AA1. Derived from a Reactome Complex. Here is Reactomes nested structure for this complex: (2xP00533, P19174, 4xQ16543, 4xP07900). Reactome uses a nested structure for complexes, which cannot be fully represented in SBML Level 3 Version 1 core
- hearth p-5Y-EGFRvIII mutant dimer [plasma membrane]: symbol hearth_species_1248654; Reactome R-HSA-1248654; UniProt P00533 EGFR; UniProt Q16543 CDC37; UniProt P07900 HSP90AA1. Derived from a Reactome Complex. Here is Reactomes nested structure for this complex: (2xP00533, 4xQ16543, 4xP07900). Reactome uses a nested structure for complexes, which cannot be fully represented in SBML Level 3 Version 1 core
- liver p-5Y-EGFRvIII mutant dimer [plasma membrane]: symbol liver_species_1248654; Reactome R-HSA-1248654; UniProt P00533 EGFR; UniProt Q16543 CDC37; UniProt P07900 HSP90AA1. Derived from a Reactome Complex. Here is Reactomes nested structure for this complex: (2xP00533, 4xQ16543, 4xP07900). Reactome uses a nested structure for complexes, which cannot be fully represented in SBML Level 3 Version 1 core
- hearth Ligand-responsive p-6Y-EGFR mutant dimers [plasma membrane]: symbol hearth_species_1181062; Reactome R-HSA-1181062; UniProt P00533 EGFR; UniProt Q16543 CDC37; UniProt P07900 HSP90AA1; UniProt P01133 EGF. Derived from a Reactome DefinedSet. This is a list of alternative entities, any of which can perform the given function
- liver Ligand-responsive p-6Y-EGFR mutant dimers [plasma membrane]: symbol liver_species_1181062; Reactome R-HSA-1181062; UniProt P00533 EGFR; UniProt Q16543 CDC37; UniProt P07900 HSP90AA1; UniProt P01133 EGF. Derived from a Reactome DefinedSet. This is a list of alternative entities, any of which can perform the given function
- hearth Ligand-responsive p-6Y-EGFR mutants:PLCG1 [plasma membrane]: symbol hearth_species_1247845; Reactome R-HSA-1247845; UniProt P00533 EGFR; UniProt P19174 PLCG1; UniProt Q16543 CDC37; UniProt P07900 HSP90AA1; UniProt P01133 EGF. Derived from a Reactome Complex. Here is Reactomes nested structure for this complex: (100xP00533, P19174, 16xQ16543, 16xP07900, 4xP01133). Reactome uses a nested structure for complexes, which cannot be fully represented in SBML Level 3 Version 1 core
- liver Ligand-responsive p-6Y-EGFR mutants:PLCG1 [plasma membrane]: symbol liver_species_1247845; Reactome R-HSA-1247845; UniProt P00533 EGFR; UniProt P19174 PLCG1; UniProt Q16543 CDC37; UniProt P07900 HSP90AA1; UniProt P01133 EGF. Derived from a Reactome Complex. Here is Reactomes nested structure for this complex: (100xP00533, P19174, 16xQ16543, 16xP07900, 4xP01133). Reactome uses a nested structure for complexes, which cannot be fully represented in SBML Level 3 Version 1 core
- hearth EGF:Ligand-responsive EGFR mutants dimer [plasma membrane]: symbol hearth_species_1500847; Reactome R-HSA-1500847; UniProt P00533 EGFR; UniProt Q16543 CDC37; UniProt P07900 HSP90AA1; UniProt P01133 EGF. Derived from a Reactome Complex. Here is Reactomes nested structure for this complex: (50xP00533, 8xQ16543, 8xP07900, 4xP01133). Reactome uses a nested structure for complexes, which cannot be fully represented in SBML Level 3 Version 1 core
- liver EGF:Ligand-responsive EGFR mutants dimer [plasma membrane]: symbol liver_species_1500847; Reactome R-HSA-1500847; UniProt P00533 EGFR; UniProt Q16543 CDC37; UniProt P07900 HSP90AA1; UniProt P01133 EGF. Derived from a Reactome Complex. Here is Reactomes nested structure for this complex: (50xP00533, 8xQ16543, 8xP07900, 4xP01133). Reactome uses a nested structure for complexes, which cannot be fully represented in SBML Level 3 Version 1 core
- hearth Ligand-responsive EGFR mutants dimer [plasma membrane]: symbol hearth_species_1500849; Reactome R-HSA-1500849; UniProt P00533 EGFR; UniProt Q16543 CDC37; UniProt P07900 HSP90AA1. Derived from a Reactome Complex. Here is Reactomes nested structure for this complex: (50xP00533, 8xQ16543, 8xP07900). Reactome uses a nested structure for complexes, which cannot be fully represented in SBML Level 3 Version 1 core
- liver Ligand-responsive EGFR mutants dimer [plasma membrane]: symbol liver_species_1500849; Reactome R-HSA-1500849; UniProt P00533 EGFR; UniProt Q16543 CDC37; UniProt P07900 HSP90AA1. Derived from a Reactome Complex. Here is Reactomes nested structure for this complex: (50xP00533, 8xQ16543, 8xP07900). Reactome uses a nested structure for complexes, which cannot be fully represented in SBML Level 3 Version 1 core
- hearth p21 RAS:GTP [plasma membrane]: symbol hearth_species_109783; Reactome R-HSA-109783; UniProt P01111 NRAS; UniProt P01116 KRAS; UniProt P01112 HRAS; CHEBI:37565; Reactome R-MMU-109783; Reactome R-RNO-109783; Reactome R-CFA-109783. Derived from a Reactome Complex. Here is Reactomes nested structure for this complex: (P01111, P01116, P01112, P01116, 37565). Reactome uses a nested structure for complexes, which cannot be fully represented in SBML Level 3 Version 1 core
- liver p21 RAS:GTP [plasma membrane]: symbol liver_species_109783; Reactome R-HSA-109783; UniProt P01111 NRAS; UniProt P01116 KRAS; UniProt P01112 HRAS; CHEBI:37565; Reactome R-MMU-109783; Reactome R-RNO-109783; Reactome R-CFA-109783. Derived from a Reactome Complex. Here is Reactomes nested structure for this complex: (P01111, P01116, P01112, P01116, 37565). Reactome uses a nested structure for complexes, which cannot be fully represented in SBML Level 3 Version 1 core
- hearth Benzoquinoid ansamycins [cytosol]: symbol hearth_species_1217511; Reactome R-ALL-1217511. Derived from a Reactome DefinedSet. This is a list of alternative entities, any of which can perform the given function
- liver Benzoquinoid ansamycins [cytosol]: symbol liver_species_1217511; Reactome R-ALL-1217511. Derived from a Reactome DefinedSet. This is a list of alternative entities, any of which can perform the given function
- hearth Ligand-responsive p-6Y-EGFR mutants:p-Y472,771,783,1254-PLCG1 [plasma membrane]: symbol hearth_species_1247846; Reactome R-HSA-1247846; UniProt P00533 EGFR; UniProt P19174 PLCG1; UniProt Q16543 CDC37; UniProt P07900 HSP90AA1; UniProt P01133 EGF. Derived from a Reactome Complex. Here is Reactomes nested structure for this complex: (100xP00533, P19174, 16xQ16543, 16xP07900, 4xP01133). Reactome uses a nested structure for complexes, which cannot be fully represented in SBML Level 3 Version 1 core
- liver Ligand-responsive p-6Y-EGFR mutants:p-Y472,771,783,1254-PLCG1 [plasma membrane]: symbol liver_species_1247846; Reactome R-HSA-1247846; UniProt P00533 EGFR; UniProt P19174 PLCG1; UniProt Q16543 CDC37; UniProt P07900 HSP90AA1; UniProt P01133 EGF. Derived from a Reactome Complex. Here is Reactomes nested structure for this complex: (100xP00533, P19174, 16xQ16543, 16xP07900, 4xP01133). Reactome uses a nested structure for complexes, which cannot be fully represented in SBML Level 3 Version 1 core
- hearth EGF-like ligands:EGFR dimer [plasma membrane]: symbol hearth_species_9624420; Reactome R-HSA-9624420; UniProt O14944 EREG; UniProt P00533 EGFR; UniProt Q99075 HBEGF; UniProt P35070 BTC; UniProt Q6UW88 EPGN; UniProt P15514 AREG; UniProt P01135 TGFA. Derived from a Reactome Complex. Here is Reactomes nested structure for this complex: (2xO14944, 2xP00533, 2xQ99075, 2xP35070, 2xQ6UW88, 2xP15514, 2xP01135, 2xP01133). Reactome uses a nested structure for complexes, which cannot be fully represented in SBML Level 3 Version 1 core
- liver EGF-like ligands:EGFR dimer [plasma membrane]: symbol liver_species_9624420; Reactome R-HSA-9624420; UniProt O14944 EREG; UniProt P00533 EGFR; UniProt Q99075 HBEGF; UniProt P35070 BTC; UniProt Q6UW88 EPGN; UniProt P15514 AREG; UniProt P01135 TGFA. Derived from a Reactome Complex. Here is Reactomes nested structure for this complex: (2xO14944, 2xP00533, 2xQ99075, 2xP35070, 2xQ6UW88, 2xP15514, 2xP01135, 2xP01133). Reactome uses a nested structure for complexes, which cannot be fully represented in SBML Level 3 Version 1 core
- hearth PI(4,5)P2 [plasma membrane]: symbol hearth_species_179856; CHEBI:58456; Reactome R-ALL-179856. Derived from a Reactome SimpleEntity. This is a small compound
- liver PI(4,5)P2 [plasma membrane]: symbol liver_species_179856; CHEBI:58456; Reactome R-ALL-179856. Derived from a Reactome SimpleEntity. This is a small compound
- hearth EGF [extracellular region]: symbol hearth_species_179863; UniProt P01133 EGF; Reactome R-HSA-179863; Reactome R-MMU-179863; Reactome R-RNO-179863; Reactome R-CFA-179863; Reactome R-SSC-179863; Reactome R-XTR-179863; Reactome R-GGA-179863. Derived from a Reactome EntityWithAccessionedSequence. This is a protein
- liver EGF [extracellular region]: symbol liver_species_179863; UniProt P01133 EGF; Reactome R-HSA-179863; Reactome R-MMU-179863; Reactome R-RNO-179863; Reactome R-CFA-179863; Reactome R-SSC-179863; Reactome R-XTR-179863; Reactome R-GGA-179863. Derived from a Reactome EntityWithAccessionedSequence. This is a protein
- hearth Covalent EGFR tyrosine kinase inhibitors [cytosol]: symbol hearth_species_1216522; Reactome R-ALL-1216522. Derived from a Reactome DefinedSet. This is a list of alternative entities, any of which can perform the given function
- liver Covalent EGFR tyrosine kinase inhibitors [cytosol]: symbol liver_species_1216522; Reactome R-ALL-1216522. Derived from a Reactome DefinedSet. This is a list of alternative entities, any of which can perform the given function
- hearth Ligand-responsive p-6Y-EGFR mutants:SHC1 [plasma membrane]: symbol hearth_species_1225858; Reactome R-HSA-1225858; UniProt P00533 EGFR; UniProt Q16543 CDC37; UniProt P07900 HSP90AA1; UniProt P01133 EGF; UniProt P29353 SHC1. Derived from a Reactome Complex. Here is Reactomes nested structure for this complex: (100xP00533, 16xQ16543, 16xP07900, 4xP01133, P29353). Reactome uses a nested structure for complexes, which cannot be fully represented in SBML Level 3 Version 1 core
- liver Ligand-responsive p-6Y-EGFR mutants:SHC1 [plasma membrane]: symbol liver_species_1225858; Reactome R-HSA-1225858; UniProt P00533 EGFR; UniProt Q16543 CDC37; UniProt P07900 HSP90AA1; UniProt P01133 EGF; UniProt P29353 SHC1. Derived from a Reactome Complex. Here is Reactomes nested structure for this complex: (100xP00533, 16xQ16543, 16xP07900, 4xP01133, P29353). Reactome uses a nested structure for complexes, which cannot be fully represented in SBML Level 3 Version 1 core
- hearth p-4Y-PLCG1 [plasma membrane]: symbol hearth_species_167679; UniProt P19174 PLCG1; Reactome R-HSA-167679; Reactome R-MMU-167679; Reactome R-RNO-167679; Reactome R-CFA-167679; Reactome R-BTA-167679; Reactome R-SSC-167679; Reactome R-DRE-167679. Derived from a Reactome EntityWithAccessionedSequence. This is a protein
- liver p-4Y-PLCG1 [plasma membrane]: symbol liver_species_167679; UniProt P19174 PLCG1; Reactome R-HSA-167679; Reactome R-MMU-167679; Reactome R-RNO-167679; Reactome R-CFA-167679; Reactome R-BTA-167679; Reactome R-SSC-167679; Reactome R-DRE-167679. Derived from a Reactome EntityWithAccessionedSequence. This is a protein
- hearth ADP [cytosol]: symbol hearth_species_29370; CHEBI:456216; Reactome R-ALL-29370. Derived from a Reactome SimpleEntity. This is a small compound
- liver ADP [cytosol]: symbol liver_species_29370; CHEBI:456216; Reactome R-ALL-29370. Derived from a Reactome SimpleEntity. This is a small compound
- hearth Ligand-responsive p-6Y-EGFR mutants:p-Y349,350-SHC1 [plasma membrane]: symbol hearth_species_1225854; Reactome R-HSA-1225854; UniProt P00533 EGFR; UniProt Q16543 CDC37; UniProt P07900 HSP90AA1; UniProt P01133 EGF; UniProt P29353 SHC1. Derived from a Reactome Complex. Here is Reactomes nested structure for this complex: (100xP00533, 16xQ16543, 16xP07900, 4xP01133, P29353). Reactome uses a nested structure for complexes, which cannot be fully represented in SBML Level 3 Version 1 core
- liver Ligand-responsive p-6Y-EGFR mutants:p-Y349,350-SHC1 [plasma membrane]: symbol liver_species_1225854; Reactome R-HSA-1225854; UniProt P00533 EGFR; UniProt Q16543 CDC37; UniProt P07900 HSP90AA1; UniProt P01133 EGF; UniProt P29353 SHC1. Derived from a Reactome Complex. Here is Reactomes nested structure for this complex: (100xP00533, 16xQ16543, 16xP07900, 4xP01133, P29353). Reactome uses a nested structure for complexes, which cannot be fully represented in SBML Level 3 Version 1 core
- hearth Sensitive ligand-responsive EGFR mutants:Non-covalent EGFR TKIs [plasma membrane]: symbol hearth_species_1220587; Reactome R-HSA-1220587; UniProt P00533 EGFR; UniProt Q16543 CDC37; UniProt P07900 HSP90AA1; UniProt P01133 EGF. Derived from a Reactome Complex. Here is Reactomes nested structure for this complex: (2x5692, 76xP00533, 2x4920, 2x4941, 2x5717, 8xQ16543, 8xP07900, 2xP01133). Reactome uses a nested structure for complexes, which cannot be fully represented in SBML Level 3 Version 1 core
- liver Sensitive ligand-responsive EGFR mutants:Non-covalent EGFR TKIs [plasma membrane]: symbol liver_species_1220587; Reactome R-HSA-1220587; UniProt P00533 EGFR; UniProt Q16543 CDC37; UniProt P07900 HSP90AA1; UniProt P01133 EGF. Derived from a Reactome Complex. Here is Reactomes nested structure for this complex: (2x5692, 76xP00533, 2x4920, 2x4941, 2x5717, 8xQ16543, 8xP07900, 2xP01133). Reactome uses a nested structure for complexes, which cannot be fully represented in SBML Level 3 Version 1 core
- hearth PLCG1 [plasma membrane]: symbol hearth_species_167682; UniProt P19174 PLCG1; Reactome R-HSA-167682; Reactome R-MMU-167682; Reactome R-RNO-167682; Reactome R-CFA-167682; Reactome R-BTA-167682; Reactome R-SSC-167682; Reactome R-DRE-167682. Derived from a Reactome EntityWithAccessionedSequence. This is a protein
- liver PLCG1 [plasma membrane]: symbol liver_species_167682; UniProt P19174 PLCG1; Reactome R-HSA-167682; Reactome R-MMU-167682; Reactome R-RNO-167682; Reactome R-CFA-167682; Reactome R-BTA-167682; Reactome R-SSC-167682; Reactome R-DRE-167682. Derived from a Reactome EntityWithAccessionedSequence. This is a protein
- hearth EGF:Ligand-responsive EGFR mutants:HSP90:CDC37 [plasma membrane]: symbol hearth_species_1220578; Reactome R-HSA-1220578; UniProt P00533 EGFR; UniProt Q16543 CDC37; UniProt P07900 HSP90AA1; UniProt P01133 EGF. Derived from a Reactome DefinedSet. This is a list of alternative entities, any of which can perform the given function
- liver EGF:Ligand-responsive EGFR mutants:HSP90:CDC37 [plasma membrane]: symbol liver_species_1220578; Reactome R-HSA-1220578; UniProt P00533 EGFR; UniProt Q16543 CDC37; UniProt P07900 HSP90AA1; UniProt P01133 EGF. Derived from a Reactome DefinedSet. This is a list of alternative entities, any of which can perform the given function
- hearth Ligand-responsive EGFR mutants:HSP90:CDC37 [plasma membrane]: symbol hearth_species_1218825; Reactome R-HSA-1218825; UniProt P00533 EGFR; UniProt Q16543 CDC37; UniProt P07900 HSP90AA1. Derived from a Reactome DefinedSet. This is a list of alternative entities, any of which can perform the given function
- liver Ligand-responsive EGFR mutants:HSP90:CDC37 [plasma membrane]: symbol liver_species_1218825; Reactome R-HSA-1218825; UniProt P00533 EGFR; UniProt Q16543 CDC37; UniProt P07900 HSP90AA1. Derived from a Reactome DefinedSet. This is a list of alternative entities, any of which can perform the given function
- hearth GDP [cytosol]: symbol hearth_species_29420; CHEBI:58189; Reactome R-ALL-29420. Derived from a Reactome SimpleEntity. This is a small compound
- liver GDP [cytosol]: symbol liver_species_29420; CHEBI:58189; Reactome R-ALL-29420. Derived from a Reactome SimpleEntity. This is a small compound
- hearth Ligand-responsive p-6Y-EGFR mutants:p-Y371-CBL [plasma membrane]: symbol hearth_species_1225857; Reactome R-HSA-1225857; UniProt P22681 CBL; UniProt P00533 EGFR; UniProt Q16543 CDC37; UniProt P07900 HSP90AA1; UniProt P01133 EGF. Derived from a Reactome Complex. Here is Reactomes nested structure for this complex: (2xP22681, 100xP00533, 16xQ16543, 16xP07900, 4xP01133). Reactome uses a nested structure for complexes, which cannot be fully represented in SBML Level 3 Version 1 core
- liver Ligand-responsive p-6Y-EGFR mutants:p-Y371-CBL [plasma membrane]: symbol liver_species_1225857; Reactome R-HSA-1225857; UniProt P22681 CBL; UniProt P00533 EGFR; UniProt Q16543 CDC37; UniProt P07900 HSP90AA1; UniProt P01133 EGF. Derived from a Reactome Complex. Here is Reactomes nested structure for this complex: (2xP22681, 100xP00533, 16xQ16543, 16xP07900, 4xP01133). Reactome uses a nested structure for complexes, which cannot be fully represented in SBML Level 3 Version 1 core
- hearth p-5Y-EGFRvIII:SHC1 [plasma membrane]: symbol hearth_species_5637701; Reactome R-HSA-5637701; UniProt P00533 EGFR; UniProt Q16543 CDC37; UniProt P07900 HSP90AA1; UniProt P29353 SHC1. Derived from a Reactome Complex. Here is Reactomes nested structure for this complex: (2xP00533, 4xQ16543, 4xP07900, P29353). Reactome uses a nested structure for complexes, which cannot be fully represented in SBML Level 3 Version 1 core
- liver p-5Y-EGFRvIII:SHC1 [plasma membrane]: symbol liver_species_5637701; Reactome R-HSA-5637701; UniProt P00533 EGFR; UniProt Q16543 CDC37; UniProt P07900 HSP90AA1; UniProt P29353 SHC1. Derived from a Reactome Complex. Here is Reactomes nested structure for this complex: (2xP00533, 4xQ16543, 4xP07900, P29353). Reactome uses a nested structure for complexes, which cannot be fully represented in SBML Level 3 Version 1 core
- hearth p-5Y-EGFRvIII:GRB2:GAB1:PI3K [plasma membrane]: symbol hearth_species_5637693; Reactome R-HSA-5637693; UniProt P42336 PIK3CA; UniProt P00533 EGFR; UniProt Q16543 CDC37; UniProt P07900 HSP90AA1; UniProt Q13480 GAB1; UniProt P62993 GRB2; UniProt P27986 PIK3R1. Derived from a Reactome Complex. Here is Reactomes nested structure for this complex: (P42336, 2xP00533, 4xQ16543, 4xP07900, Q13480, P62993, P27986). Reactome uses a nested structure for complexes, which cannot be fully represented in SBML Level 3 Version 1 core
- liver p-5Y-EGFRvIII:GRB2:GAB1:PI3K [plasma membrane]: symbol liver_species_5637693; Reactome R-HSA-5637693; UniProt P42336 PIK3CA; UniProt P00533 EGFR; UniProt Q16543 CDC37; UniProt P07900 HSP90AA1; UniProt Q13480 GAB1; UniProt P62993 GRB2; UniProt P27986 PIK3R1. Derived from a Reactome Complex. Here is Reactomes nested structure for this complex: (P42336, 2xP00533, 4xQ16543, 4xP07900, Q13480, P62993, P27986). Reactome uses a nested structure for complexes, which cannot be fully represented in SBML Level 3 Version 1 core
- hearth p-5Y-EGFRvIII:GRB2:SOS1 [plasma membrane]: symbol hearth_species_5637697; Reactome R-HSA-5637697; UniProt P00533 EGFR; UniProt Q07889 SOS1; UniProt Q16543 CDC37; UniProt P07900 HSP90AA1; UniProt P62993 GRB2. Derived from a Reactome Complex. Here is Reactomes nested structure for this complex: (2xP00533, Q07889, 4xQ16543, 4xP07900, P62993). Reactome uses a nested structure for complexes, which cannot be fully represented in SBML Level 3 Version 1 core
- liver p-5Y-EGFRvIII:GRB2:SOS1 [plasma membrane]: symbol liver_species_5637697; Reactome R-HSA-5637697; UniProt P00533 EGFR; UniProt Q07889 SOS1; UniProt Q16543 CDC37; UniProt P07900 HSP90AA1; UniProt P62993 GRB2. Derived from a Reactome Complex. Here is Reactomes nested structure for this complex: (2xP00533, Q07889, 4xQ16543, 4xP07900, P62993). Reactome uses a nested structure for complexes, which cannot be fully represented in SBML Level 3 Version 1 core
- hearth Ub [cytosol]: symbol hearth_species_113595; Reactome R-HSA-113595; UniProt P0CG48 UBC; UniProt P0CG47 UBB; UniProt P62979 RPS27A; UniProt P62987 UBA52; Reactome R-MMU-113595; Reactome R-RNO-113595; Reactome R-CFA-113595. Derived from a Reactome DefinedSet. This is a list of alternative entities, any of which can perform the given function
- liver Ub [cytosol]: symbol liver_species_113595; Reactome R-HSA-113595; UniProt P0CG48 UBC; UniProt P0CG47 UBB; UniProt P62979 RPS27A; UniProt P62987 UBA52; Reactome R-MMU-113595; Reactome R-RNO-113595; Reactome R-CFA-113595. Derived from a Reactome DefinedSet. This is a list of alternative entities, any of which can perform the given function
- hearth HSP90:Benzoquinoid ansamycins [cytosol]: symbol hearth_species_1218829; Reactome R-HSA-1218829; UniProt P07900 HSP90AA1. Derived from a Reactome Complex. Here is Reactomes nested structure for this complex: (2x7751, 2x5984, 2x9829, 2xP07900, 2x9827, 2x9828). Reactome uses a nested structure for complexes, which cannot be fully represented in SBML Level 3 Version 1 core
- liver HSP90:Benzoquinoid ansamycins [cytosol]: symbol liver_species_1218829; Reactome R-HSA-1218829; UniProt P07900 HSP90AA1. Derived from a Reactome Complex. Here is Reactomes nested structure for this complex: (2x7751, 2x5984, 2x9829, 2xP07900, 2x9827, 2x9828). Reactome uses a nested structure for complexes, which cannot be fully represented in SBML Level 3 Version 1 core
- hearth p-5Y-EGFRvIII:p-Y349,Y350-SHC1 [plasma membrane]: symbol hearth_species_5637703; Reactome R-HSA-5637703; UniProt P00533 EGFR; UniProt Q16543 CDC37; UniProt P07900 HSP90AA1; UniProt P29353 SHC1. Derived from a Reactome Complex. Here is Reactomes nested structure for this complex: (2xP00533, 4xQ16543, 4xP07900, P29353). Reactome uses a nested structure for complexes, which cannot be fully represented in SBML Level 3 Version 1 core
- liver p-5Y-EGFRvIII:p-Y349,Y350-SHC1 [plasma membrane]: symbol liver_species_5637703; Reactome R-HSA-5637703; UniProt P00533 EGFR; UniProt Q16543 CDC37; UniProt P07900 HSP90AA1; UniProt P29353 SHC1. Derived from a Reactome Complex. Here is Reactomes nested structure for this complex: (2xP00533, 4xQ16543, 4xP07900, P29353). Reactome uses a nested structure for complexes, which cannot be fully represented in SBML Level 3 Version 1 core
- hearth Resistant ligand-responsive EGFR mutants:Covalent EGFR TKIs [plasma membrane]: symbol hearth_species_1220579; Reactome R-HSA-1220579; UniProt P00533 EGFR; UniProt Q16543 CDC37; UniProt P07900 HSP90AA1; UniProt P01133 EGF. Derived from a Reactome Complex. Here is Reactomes nested structure for this complex: (24xP00533, 2x7644, 2x5667, 2x5675, 8xQ16543, 8xP07900, 2xP01133, 2x5686, 2x9176). Reactome uses a nested structure for complexes, which cannot be fully represented in SBML Level 3 Version 1 core
- liver Resistant ligand-responsive EGFR mutants:Covalent EGFR TKIs [plasma membrane]: symbol liver_species_1220579; Reactome R-HSA-1220579; UniProt P00533 EGFR; UniProt Q16543 CDC37; UniProt P07900 HSP90AA1; UniProt P01133 EGF. Derived from a Reactome Complex. Here is Reactomes nested structure for this complex: (24xP00533, 2x7644, 2x5667, 2x5675, 8xQ16543, 8xP07900, 2xP01133, 2x5686, 2x9176). Reactome uses a nested structure for complexes, which cannot be fully represented in SBML Level 3 Version 1 core
- hearth PIK3CA:PIK3R1 [cytosol]: symbol hearth_species_1806218; Reactome R-HSA-1806218; UniProt P42336 PIK3CA; UniProt P27986 PIK3R1; Reactome R-MMU-1806218; Reactome R-RNO-1806218; Reactome R-CFA-1806218; Reactome R-BTA-1806218; Reactome R-SSC-1806218. Derived from a Reactome Complex. Here is Reactomes nested structure for this complex: (P42336, P27986). Reactome uses a nested structure for complexes, which cannot be fully represented in SBML Level 3 Version 1 core
- liver PIK3CA:PIK3R1 [cytosol]: symbol liver_species_1806218; Reactome R-HSA-1806218; UniProt P42336 PIK3CA; UniProt P27986 PIK3R1; Reactome R-MMU-1806218; Reactome R-RNO-1806218; Reactome R-CFA-1806218; Reactome R-BTA-1806218; Reactome R-SSC-1806218. Derived from a Reactome Complex. Here is Reactomes nested structure for this complex: (P42336, P27986). Reactome uses a nested structure for complexes, which cannot be fully represented in SBML Level 3 Version 1 core
- hearth Ligand-responsive p-6Y-EGFR mutants:GRB2:GAB1 [plasma membrane]: symbol hearth_species_1226015; Reactome R-HSA-1226015; UniProt P00533 EGFR; UniProt Q16543 CDC37; UniProt P07900 HSP90AA1; UniProt Q13480 GAB1; UniProt P62993 GRB2; UniProt P01133 EGF. Derived from a Reactome Complex. Here is Reactomes nested structure for this complex: (100xP00533, 16xQ16543, 16xP07900, Q13480, P62993, 4xP01133). Reactome uses a nested structure for complexes, which cannot be fully represented in SBML Level 3 Version 1 core

This is prova (SBML model, repository LucaSforza/sbml2sim).

Organism: Homo sapiens (part 1 of 4)